Regulog: HcpR - Clostridia-1
Species: Clostridia-1
Database: RegPrecise 3
Biological process: Nitrosative stress response
Effector: Nitric oxide
Regulator family: CRP
Regulator type: Transcription factor
Regulation mode: activator
Genomes: Clostridium beijerincki NCIMB 8052 (5 genes); Clostridium perfringens ATCC 13124 (3 genes); Clostridium tetani E88 (9 genes); Clostridium acetobutylicum ATCC 824 (8 genes); Clostridium novyi NT (3 genes); Clostridium botulinum A str. ATCC 3502 (6 genes); Clostridium kluyveri DSM 555 (3 genes); Clostridium butyricum 5521 (1 genes)
Most common sites: TAGTAACATAAGTTACAG, GCGTAACCATTGTTACAG, TAGTAACGTATGTTACAG, TTGTAACTTTTGTTACAT, TTGTATCATATGTTACGT, TAGTAACGTGTGTTACAG

Regulated gene orthologs, most conserved first:
- hcp (Hydroxylamine reductase (EC 1.7.-.-)): 7 of 8 genomes (Cbei_1434, CPF_2909, CTC00410, CA_C3428, NT01CX_0591, CBO2792, CKL_0935)
- frdX (4Fe-4S ferredoxin iron-sulfur binding domain protein): 5 of 8 genomes (CTC01972, CAC0885, NT01CX_0589, CBO2922, CKL_2419)
- hcpR (Nitric oxide-resposive transcriptional regulator HcpR, Crp family): 5 of 8 genomes (CTC00896, CAC0884, NT01CX_0590, CBO2923, CKL_2420)
- Cbei_4355 (Conserved protein): 3 of 8 genomes (Cbei_4355, CTC02534, CAC0362)
